Automatic matches of the figure's words to Homo sapiens gene names (unchecked): ATM, BRCA2, ATR, NGF, CDC42, JAK2, ESR1, RAD50, CAT, MSH2, CHAT, BARD1, ESR2, RAD51

Caption: The expression of the GNPDA1 signaling pathway in breast cancer (MetaCore). This platform analyzed 10% of co-expressed genes that are correlated with GNPDA1 with a Spearman partial rho of ≥0.3. (A) Pathway distribution. We found that BRCA1 and BRCA2 were correlated with breast cancer development (with p < 0.05 as a cutoff value). (B) The signaling pathway of BRCA1 and BRCA2 in patients with breast cancer
Paper: Integrative Analysis of DNA Methylation and microRNA Reveals GNPDA1 and SLC25A16 Related to Biopsychosocial Factors Among Taiwanese Women with a Family History of Breast Cancer. Sabiah Khairi, et al. J Pers Med. 2025 Apr;15(4). PMC12028518, F5
Pathway figure: Expression of the GNPDA1 signaling pathway in breast cancer (MetaCore)
